Organism: Ralstonia pickettii 12J
Source: RegPrecise 3
Regulator type: RNA regulatory element
Size: 3 genes in 1 operons
Method: comparative genomics reconstruction; positions are relative to the first gene's start codon

Regulated operons:
- ahcY-PF04020-metF. Element: ATTCCGAGGAGCGTT... at -191 (score 55.5). Genes: ahcY (Rpic_3656): Adenosylhomocysteinase (EC 3.3.1.1); PF04020 (Rpic_3657): Predicted membrane protein; metF (Rpic_3658): 5,10-methylenetetrahydrofolate reductase (EC 1.5.1.20).

Regulon: SAH_riboswitch regulon
Biological process: Methionine metabolism
Effector: S-adenosylhomocysteine
Regulator family: RF01057
Regulog: SAH_riboswitch - Ralstonia
